Purine and Pyrimidine Biosynthesis in Escherichia coli S88
Subsystem of iECS88_1305, a genome-scale metabolic model of Escherichia coli S88. It holds 26 reactions and 22 genes.

reaction | equation | compartment | EC | gene rule | PMID
Phosphoribosylaminoimidazole carboxylase (mutase rxn) | 5-amino-1-(5-phospho-D-ribosyl)imidazole-4-carboxylate ⇌ 5-phosphoribosyl-5-carboxyaminoimidazole | cytosol | 5.4.99.18 | purE | -
Aspartate carbamoyltransferase | L-Aspartate + Carbamoyl phosphate → N-Carbamoyl-L-aspartate + H+ + Phosphate | cytosol | 2.1.3.2 | (pyrI and pyrB) or pyrB | -
Dihydroorotase | (S)-Dihydroorotate + H2O ⇌ N-Carbamoyl-L-aspartate + H+ | cytosol | 3.5.2.3 | pyrC | -
CTP synthase (glutamine) | ATP + L-Glutamine + H2O + UTP → ADP + CTP + L-Glutamate + 2 H+ + Phosphate | cytosol | 6.3.4.2 | pyrG | -
Dihydoorotic acid dehydrogenase (quinone8) | (S)-Dihydroorotate + Ubiquinone-8 → Orotate + Ubiquinol-8 | cytosol | - | pyrD | -
Orotate phosphoribosyltransferase | Orotidine 5'-phosphate + Diphosphate ⇌ Orotate + 5-Phospho-alpha-D-ribose 1-diphosphate | cytosol | 2.4.2.10 | pyrE | -
Glutamine phosphoribosyldiphosphate amidotransferase | L-Glutamine + H2O + 5-Phospho-alpha-D-ribose 1-diphosphate → L-Glutamate + Diphosphate + 5-Phospho-beta-D-ribosylamine | cytosol | 2.4.2.14 | purF | -
Phosphoribosylglycinamide synthase | ATP + Glycine + 5-Phospho-beta-D-ribosylamine ⇌ ADP + N1-(5-Phospho-D-ribosyl)glycinamide + H+ + Phosphate | cytosol | 6.3.4.13 | purD | -
Phosphoribosylglycinamide formyltransferase | 10-Formyltetrahydrofolate + N1-(5-Phospho-D-ribosyl)glycinamide ⇌ N2-Formyl-N1-(5-phospho-D-ribosyl)glycinamide + H+ + 5,6,7,8-Tetrahydrofolate | cytosol | 2.1.2.2 | purN | -
Phosphoribosylformylglycinamidine synthase | ATP + N2-Formyl-N1-(5-phospho-D-ribosyl)glycinamide + L-Glutamine + H2O → ADP + 2-(Formamido)-N1-(5-phospho-D-ribosyl)acetamidine + L-Glutamate + H+ + Phosphate | cytosol | 6.3.5.3 | purL | -
Phosphoribosylaminoimidazole synthase | ATP + 2-(Formamido)-N1-(5-phospho-D-ribosyl)acetamidine → ADP + 5-amino-1-(5-phospho-D-ribosyl)imidazole + 2 H+ + Phosphate | cytosol | 6.3.3.1 | purM | -
Phosphoribosylaminoimidazole carboxylase | 5-amino-1-(5-phospho-D-ribosyl)imidazole + ATP + Bicarbonate → 5-phosphoribosyl-5-carboxyaminoimidazole + ADP + H+ + Phosphate | cytosol | 6.3.4.18 | purK | -
Phosphoribosylaminoimidazolecarboxamide formyltransferase | 10-Formyltetrahydrofolate + 5-Amino-1-(5-Phospho-D-ribosyl)imidazole-4-carboxamide ⇌ 5-Formamido-1-(5-phospho-D-ribosyl)imidazole-4-carboxamide + 5,6,7,8-Tetrahydrofolate | cytosol | 2.1.2.3 | purH | -
IMP cyclohydrolase | H2O + IMP ⇌ 5-Formamido-1-(5-phospho-D-ribosyl)imidazole-4-carboxamide | cytosol | 2.1.2.3, 3.5.4.10 | purH | -
GAR transformylase-T | ATP + Formate + N1-(5-Phospho-D-ribosyl)glycinamide → ADP + N2-Formyl-N1-(5-phospho-D-ribosyl)glycinamide + H+ + Phosphate | cytosol | 2.1.2.- | purT | -
Dihydroorotic acid (menaquinone-8) | (S)-Dihydroorotate + Menaquinone 8 → Menaquinol 8 + Orotate | cytosol | - | pyrD | -
Orotidine-5'-phosphate decarboxylase | H+ + Orotidine 5'-phosphate → CO2 + UMP | cytosol | 4.1.1.23 | pyrF | -
Phosphoribosylaminoimidazolesuccinocarboxamide synthase | 5-amino-1-(5-phospho-D-ribosyl)imidazole-4-carboxylate + L-Aspartate + ATP → (S)-2-[5-Amino-1-(5-phospho-D-ribosyl)imidazole-4-carboxamido]succinate + ADP + H+ + Phosphate | cytosol | 6.3.2.6 | purC | -
Adenylosuccinate lyase | (S)-2-[5-Amino-1-(5-phospho-D-ribosyl)imidazole-4-carboxamido]succinate ⇌ 5-Amino-1-(5-Phospho-D-ribosyl)imidazole-4-carboxamide + Fumarate | cytosol | 4.3.2.2 | purB | -
Adenylsuccinate lyase | N6-(1,2-Dicarboxyethyl)-AMP ⇌ AMP + Fumarate | cytosol | 4.3.2.2 | purB | -
Fumarate dependent DHORD | (S)-Dihydroorotate + Fumarate → Orotate + Succinate | cytosol | 1.3.98.1 | - | -
Phosphoribosylaminoimidazolesuccinocarboxamide synthase | 5-amino-1-(5-phospho-D-ribosyl)imidazole-4-carboxylate + L-Aspartate + ATP ⇌ (S)-2-[5-Amino-1-(5-phospho-D-ribosyl)imidazole-4-carboxamido]succinate + ADP + H+ + Phosphate | cytosol | 6.3.2.6 | purC | -
Adenylosuccinate synthase | L-Aspartate + GTP + IMP → N6-(1,2-Dicarboxyethyl)-AMP + GDP + 2 H+ + Phosphate | cytosol | 6.3.4.4 | purA | -
GMP reductase | GMP + 2 H+ + NADPH → IMP + NADP+ + Ammonium | cytosol | 1.7.1.7 | guaC | -
IMP dehydrogenase | H2O + IMP + NAD+ → H+ + NADH + Xanthosine 5'-phosphate | cytosol | 1.1.1.205 | guaB | -
GMP synthase | ATP + L-Glutamine + H2O + Xanthosine 5'-phosphate → AMP + L-Glutamate + GMP + 2 H+ + Diphosphate | cytosol | 6.3.5.2 | guaA | -

Genes: purB, purA, purH, purK, purE, pyrI, pyrB, pyrG, pyrD, pyrC, purF, guaC, guaA, guaB, purN, purT, pyrF, pyrE, purD, purM, purC, purL